MNXR155642: Diacylglycerol kinase(16:0/18:3(9Z,12Z,15Z))

Reaction: 1,2-Diacyl-sn-glycerol(16:0/18:3(9Z,12Z,15Z)) + ATP = 1-hexadecanoyl-2-9,12,15-octadecatrienoyl-sn-glycerol-3-phosphate + ADP
Not balanced or not checked.
Compounds:
- 1,2-Diacyl-sn-glycerol(16:0/18:3(9Z,12Z,15Z)) (MNXM1091514; biggM:12dgr160183n3)
- ATP (MNXM3; chebi:30616), C10H12N5O13P3, charge -4, SMILES NC1=NC=NC2=C1N=CN2[C@@H]1O[C@H](COP(=O)([O-])OP(=O)([O-])OP(=O)([O-])[O-])[C@@H](O)[C@H]1O
- 1-hexadecanoyl-2-9,12,15-octadecatrienoyl-sn-glycerol-3-phosphate (MNXM1093528; biggM:pa160183n3)
- ADP (MNXM40333; chebi:456216), C10H12N5O10P2, charge -3, SMILES NC1=NC=NC2=C1N=CN2[C@@H]1O[C@H](COP(=O)([O-])OP(=O)([O-])[O-])[C@@H](O)[C@H]1O

The same reaction in each source database:
- BiGG DAGK_PALM_ALNA_c (Diacylglycerol kinase(16:0/18:3(9Z,12Z,15Z))): ADP C10H12N5O10P2 + H+ + 1-hexadecanoyl-2-9,12,15-octadecatrienoyl-sn-glycerol-3-phosphate = ATP C10H12N5O13P3 + 1,2-Diacyl-sn-glycerol(16:0/18:3(9Z,12Z,15Z))
